EC 1.17.3.3: 6-hydroxynicotinate dehydrogenase (BRENDA)
Reaction: 6-Hydroxynicotinate + H2O + O2 = 2,6-dihydroxynicotinate + H2O2
Class: Oxidoreductases > Acting on CH or CH2 groups > With oxygen as acceptor
Synonyms: 6-HDH, 6-hydroxynicotinate hydroxylase, 6-hydroxynicotinic acid dehydrogenase, 6-hydroxynicotinic acid hydroxylase, dehydrogenase, 6-hydroxynicotinate
KEGG pathways: Nicotinate and nicotinamide metabolism
MetaCyc pathways: nicotinate degradation II

Protein:
- DSM 2923; Bacillus sp. (in: Bacteria) [Nagel 1989b]
- strain DSM 2923; Neobacillus niacini [Nagel 1989a, Nagel 1990]

Reaction and mechanism:
- 6-hydroxynicotinate + H2O + O2 = 2,6-dihydroxynicotinate + H2O2 (contains [2Fe-2S] iron-sulfur centres, FAD and molybdenum, it also has a catalytically essential, labile selenium that can be removed by reaction with cyanide, in Bacillus niacini, this enzyme is required for growth on nicotinic acid); Neobacillus niacini [Nagel 1990]

Natural substrates and products:
- acts together with nicotinate dehydrogenase in nicotinate catabolism; Neobacillus niacini [Nagel 1990]
- catalyzes the second step in the degradation of nicotinate; Neobacillus niacini [Nagel 1989a]

Substrates and products:
- no electron acceptors: Brilliant cresyl blue, cytochrome c, FAD, ferricyanide, FMN, menadione, NAD+, NADP+, and both viologens; Neobacillus niacini [Nagel 1990]
- 6-hydroxynicotinate + H2O + 2,6-dichlorophenol indophenol -> 2,6-dihydroxynicotinate + H2O2 + reduced 2,6-dichlorophenol indophenol (highly specific for 6-hydroxynicotinate, transfers electrons only to artificial acceptors of high redox potential, the mixture of phenazine ethosulfate and 2,6-dichlorophenol indophenol is a good electron acceptor); Neobacillus niacini [Nagel 1990]
- 6-hydroxynicotinate + H2O + methylene blue -> 2,6-dihydroxynicotinate + H2O2 + reduced methylene blue (highly specific for 6-hydroxynicotinate, transfers electrons only to artificial acceptors of high redox potential, 40% of the activity with the mixture of phenazine ethosulfate and 2,6-dichlorophenol indophenol); Neobacillus niacini [Nagel 1990]
- 6-hydroxynicotinate + H2O + nitroblue tetrazolium chloride -> 2,6-dihydroxynicotinate + H2O2 + reduced nitroblue tetrazolium chloride (highly specific for 6-hydroxynicotinate, transfers electrons only to artificial acceptors of high redox potential, same activity as with the mixture of phenazine ethosulfate and 2,6-dichlorophenol indophenol); Neobacillus niacini [Nagel 1990]
- 6-hydroxynicotinate + H2O + O2 -> 2,6-dihydroxynicotinate + H2O2; Neobacillus niacini, Bacillus sp. (in: Bacteria) [Nagel 1989a, Nagel 1989b, Nagel 1990]
- 6-hydroxynicotinate + H2O + O2 -> 2,6-dihydroxynicotinate + H2O2 (highly specific for 6-hydroxynicotinate); Neobacillus niacini [Nagel 1990]
- 6-hydroxynicotinate + H2O + phenazine ethosulfate -> 2,6-dihydroxynicotinate + H2O2 + reduced phenazine ethosulfate (highly specific for 6-hydroxynicotinate, transfers electrons only to artificial acceptors of high redox potential, the mixture of phenazine ethosulfate and 2,6-dichlorophenol indophenol is a good electron acceptor); Neobacillus niacini [Nagel 1990]
- 6-hydroxynicotinate + H2O + thiazolyl blue -> 2,6-dihydroxynicotinate + H2O2 + reduced thiazolyl blue (highly specific for 6-hydroxynicotinate, transfers electrons only to artificial acceptors of high redox potential, same activity as with the mixture of phenazine ethosulfate and 2,6-dichlorophenol indophenol); Neobacillus niacini [Nagel 1990]
- 6-hydroxynicotinate + H2O + thionin -> 2,6-dihydroxynicotinate + H2O2 + reduced thionin (highly specific for 6-hydroxynicotinate, transfers electrons only to artificial acceptors of high redox potential, 2% of the activity with the mixture of phenazine ethosulfate and 2,6-dichlorophenol indophenol); Neobacillus niacini [Nagel 1990]

Cofactors:
- Bactopterin (component of the molybdenum cofactor); Neobacillus niacini [Nagel 1989a]
- FAD (contains FAD); Neobacillus niacini [Nagel 1990]
- FAD (contains FAD as cofactor); Neobacillus niacini [Nagel 1989a]
- iron-sulfur centre (contains iron-sulfur centres, iron and acid-labile sulfur); Neobacillus niacini [Nagel 1990]
- molybdenum cofactor (contains molybdenum); Neobacillus niacini [Nagel 1990]
- molybdenum cofactor (with bactopterin as component); Neobacillus niacini [Nagel 1989a]

Metals and ions:
- Iron (contains iron, iron-sulfur centres); Neobacillus niacini [Nagel 1990]
- sulfur (contains acid-labile sulfur, iron-sulfur centres); Neobacillus niacini [Nagel 1990]

Inhibitors (-):
- not inhibited by NaCl; Neobacillus niacini [Nagel 1990]
- glycerol (at a final concentration 10% (v/v), inactivates to 30% of the initial activity); Neobacillus niacini [Nagel 1990]
- KCN; Neobacillus niacini [Nagel 1990]
- Na2S (partially purified 6-HDH, 90% loss of activity); Neobacillus niacini [Nagel 1990]

KM:
- 0.8 mM for 6-Hydroxynicotinate (pH 7.5, 30°C); Neobacillus niacini [Nagel 1990]

Specific activity:
- 0.7 µmol/min/mg (pH 7.5, 30°C); Neobacillus niacini [Nagel 1990]

Localisation:
- soluble; Neobacillus niacini [Nagel 1990]

Subunits:
- x * 85000 + x * 34000 + x * 15000, SDS-PAGE; Neobacillus niacini [Nagel 1990]

Molecular weight:
- 100000-140000 Da (non-denaturing PAGE, gel filtration); Neobacillus niacini [Nagel 1990]
- 15000 Da (x * 85000 + x * 34000 + x * 15000, SDS-PAGE); Neobacillus niacini [Nagel 1990]
- 34000 Da (x * 85000 + x * 34000 + x * 15000, SDS-PAGE); Neobacillus niacini [Nagel 1990]
- 85000 Da (x * 85000 + x * 34000 + x * 15000, SDS-PAGE); Neobacillus niacini [Nagel 1990]

pH optimum:
- 7.5; Neobacillus niacini [Nagel 1990]

Temperature optimum:
- 30 °C (assay at); Neobacillus niacini [Nagel 1990]

Stability:
- significant loss of activity during the purification procedure, lyophilization results in a complete loss of activity; Neobacillus niacini [Nagel 1990]

Purification:
- free of nicotinate dehydrogenase; Neobacillus niacini [Nagel 1989a]

Names used:
- 6-HDH; Neobacillus niacini [Nagel 1990]
- 6-hydroxynicotinate hydroxylase; Neobacillus niacini [Nagel 1990]
- 6-hydroxynicotinic acid dehydrogenase; Neobacillus niacini [Nagel 1990]
- 6-hydroxynicotinic acid hydroxylase; Neobacillus niacini [Nagel 1990]
- dehydrogenase, 6-hydroxynicotinate; Neobacillus niacini [Nagel 1990]

References:
[Nagel 1989a] Nagel, M.; Koenig, K.; Andreesen, J.R. Bactopterin as component of eubacterial dehydrogenases involved in hydroxylation reactions initiating the degradation of nicotine, nicotinate, and 2-furancarboxylate (1989), FEMS Microbiol. Lett., 60, 323-326.
[Nagel 1989b] Nagel, M.; Andreesen, J.R. Molybdenum-dependent degradation of nicotinic acid by Bacillus sp. DSM 2923 (1989), FEMS Microbiol. Lett., 59, 147-152.
[Nagel 1990] Nagel, M.; Andreesen, J.R. Purification and characterization of the molybdoenzymes nicotinate dehydrogenase and 6-hydroxynicotinate dehydrogenase from Bacillus niacini (1990), Arch. Microbiol., 154, 605-613.